# Metallothionein-3 complex
Organism: Mus musculus
Source: CORUM 5.0

Subunits:
- Actb
- Ckb
- Dpysl2
- Hsp90ab1
- Hspa1a
- Mt3